cell-surface glycoconjugate-linked phosphocholine biosynthesis

Organisms with evidence: Treponema denticola, Homo sapiens, Saccharomyces cerevisiae, Streptococcus pneumoniae, Glycine max, Lathyrus oleraceus, Haemophilus influenzae Rd KW20
Source: MetaCyc
The source copy stores no step order; order and directions below are inferred from shared metabolites.

Identifier: PWY-7886
Synonyms: Kennedy pathway
Pathway class: Macromolecule Modification
Expected taxonomic range: Bacteria
Key reactions: lipopolysaccharide cholinephosphotransferase

Reaction steps:
1. choline + ATP => H+ + phosphocholine + ADP (EC 2.7.1.32; CHOLINE-KINASE-RXN)
   enzyme: choline kinase [Treponema denticola], encoded by licCA (Q7WYX5)
   enzyme: choline kinase [Homo sapiens], encoded by CHKA (P35790); cofactors: Mg2+; inhibited by hemicholinium-3
   enzyme: choline kinase [Saccharomyces cerevisiae], encoded by CKI1 (YLR133W); cofactors: Mg2+; inhibited by Hg2+, ADP, Cu2+
   enzyme: choline kinase, gene not recorded
   enzyme: choline kinase, gene not recorded; inhibited by N-dimethylethanolamine (competitive)
   enzyme: choline kinase [Streptococcus pneumoniae], encoded by licA (Q8DPI4); cofactors: Mg2+; located in cytosol
   enzyme: choline kinase [Glycine max], encoded by GmCK1, GmCK2
2. CTP + phosphocholine + H+ => CDP-choline + diphosphate (EC 2.7.7.15; 2.7.7.15-RXN)
   enzyme: choline-phosphate cytidylyltransferase [Homo sapiens], encoded by PCYT1A (P49585); located in membrane
   enzyme: choline-phosphate cytidylyltransferase [Saccharomyces cerevisiae], encoded by PCT1 (YGR202C)
   enzyme: choline-phosphate cytidylyltransferase [Streptococcus pneumoniae], encoded by licC (spr1145); cofactors: Mg2+; inhibited by Ca2+; located in cytosol
   enzyme: cholinephosphate cytidylyltransferase, gene not recorded (protein cholinephosphate cytidylyltransferase subunit)
   enzyme: cholinephosphate cytidylyltransferase, gene not recorded; activated by (indol-3-yl)acetate
   enzyme: CTP:phosphocholine cytidylyltransferase [Treponema denticola], encoded by licCA (Q7WYX5)
   enzyme: cholinephosphate cytidylyltransferase [Pisum sativum], encoded by PCT2
3. CDP-choline + a glycoconjugate => a phosphorylcholine-glycoconjugate + CMP + H+ (EC 2.7.1.M15; RXN-18687)
   enzyme: lipopolysaccharide cholinephosphotransferase [Haemophilus influenzae], encoded by licD (HI_1540)

Genes (11): licCA, CHKA, CKI1, licA, GmCK1, GmCK2, PCYT1A, PCT1, licC, PCT2, licD
